Curated chemical-gene interactions, Comparative Toxicogenomics Database
Organism: Homo sapiens

The compound deficiency results in increased expression of mRNA:
- SLC19A2, SLC19A3 (PMID 16705148)

The compound deficiency results in increased expression of protein:
- SLC19A2, SLC19A3 (PMID 16705148)

Interactions in context:
- SLC19A2 protein results in increased uptake of the compound (PMID 16705148)
- Amprolium inhibits the reaction [SLC19A3 protein results in increased uptake of the compound] (PMID 26528626)
- Chloroquine inhibits the reaction [SLC19A3 protein results in increased uptake of the compound] (PMID 26528626)
- Famotidine inhibits the reaction [SLC19A3 protein results in increased uptake of the compound] (PMID 26528626)
- Metformin inhibits the reaction [SLC19A3 protein results in increased uptake of the compound] (PMID 26528626)
- Phenformin inhibits the reaction [SLC19A3 protein results in increased uptake of the compound] (PMID 26528626)
- SLC19A3 protein results in increased uptake of the compound (PMID 16705148)
- Verapamil inhibits the reaction [SLC19A3 protein results in increased uptake of the compound] (PMID 26528626)

Effects on cell and tissue processes:
- the compound inhibits the reaction [Pentylenetetrazole results in increased apoptotic process], in Neurons, Cell Line, Tumor (PMID 33771525)
- the compound inhibits the reaction [Pentylenetetrazole results in decreased cell population proliferation], in Neurons, Cell Line, Tumor (PMID 33771525)
- [Zoledronic Acid affects regulation of cellular metabolic process] which results in increased abundance of the compound, in Kidney Tubules, Proximal, Epithelial Cells, Cell Line (PMID 28871336)
- [Deferoxamine affects thiamine import across plasma membrane] which results in decreased import of the compound, in Colon, Epithelial Cells, Cell Line (PMID 34998824)
- HIF1A protein affects the reaction [[Oxygen deficiency affects thiamine import across plasma membrane] which results in decreased import of the compound], in Colon, Epithelial Cells, Cell Line (PMID 34998824)
- [Oxygen deficiency affects thiamine import across plasma membrane] which results in decreased import of the compound, in Colon, Epithelial Cells, Cell Line (PMID 34998824)
- [Oxygen deficiency affects thiamine import across plasma membrane] which results in decreased import of the compound, in Colon, Cells, Cultured (PMID 34998824)
- [Ribavirin affects thiazole metabolic process] which results in decreased abundance of the compound, in Lung, Cell Line, Tumor (PMID 36529159)

Compound: Thiamine (MeSH D013831)
